Lesiczka2024 - Genome-scale Metabolic Model Midichloria mitochondrii (BioModels MODEL2404170001): Valine, leucine and isoleucine biosynthesis
Organism: Candidatus Midichloria mitochondrii
9 reactions and 2 genes.
The model assigns no subsystems; reactions are grouped by the KEGG pathway of their KEGG reaction, so a group may be only a fragment of its pathway.

1. 3-isopropylmalate dehydrogenase, EC 1.1.1.85
   3-Carboxy-2-hydroxy-4-methylpentanoate + NAD+ -> 3-Carboxy-4-methyl-2-oxopentanoate + H+ + NADH  (cytosol)
   Genes: Ir9_Mm_00614

2. 2-Oxo-4-methyl-3-carboxypentanoate decarboxylation, EC 1.1.1.85
   3-Carboxy-4-methyl-2-oxopentanoate + H+ -> 4-Methyl-2-oxopentanoate + CO2  (cytosol)
   Genes: Ir9_Mm_00614 (can also be spontaneous)

3. Leucine transaminase, EC 2.6.1.42, 2.6.1.6, 2.6.1.67
   2-Oxoglutarate + L-Leucine <-> 4-Methyl-2-oxopentanoate + L-Glutamate  (cytosol)
   Genes: Ir9_Mm_00897

4. Leucine transaminase (irreversible), EC 2.6.1.42, 2.6.1.6, 2.6.1.67
   4-Methyl-2-oxopentanoate + L-Glutamate -> 2-Oxoglutarate + L-Leucine  (cytosol)
   Genes: Ir9_Mm_00897

5. Isoleucine transaminase, EC 2.6.1.42
   2-Oxoglutarate + L-Isoleucine <-> (S)-3-Methyl-2-oxopentanoate + L-Glutamate  (cytosol)
   Genes: Ir9_Mm_00897

6. Valine transaminase, EC 2.6.1.42, 2.6.1.6
   2-Oxoglutarate + L-Valine <-> 3-Methyl-2-oxobutanoate + L-Glutamate  (cytosol)
   Genes: Ir9_Mm_00897

7. 2-isopropylmalate synthase, EC 2.3.3.13
   3-Methyl-2-oxobutanoate + Acetyl-CoA + H2O -> 3-Carboxy-3-hydroxy-4-methylpentanoate + CoA + H+  (cytosol)

8. 2-isopropylmalate hydratase, EC 4.2.1.33
   2-Isopropylmaleate + H2O <-> 3-Carboxy-3-hydroxy-4-methylpentanoate  (cytosol)

9. 3-isopropylmalate dehydratase, EC 4.2.1.33
   3-Carboxy-2-hydroxy-4-methylpentanoate <-> 2-Isopropylmaleate + H2O  (cytosol)